MNXR178198: R139-RXN.c

Reaction: beta-D-galactose + PD00261 = MONOMER-53
Not balanced or not checked.

The same reaction in each source database:
- ModelSEED rxn28129 (R139-RXN.c): beta D-Galactose + PD00261 = MONOMER-53
